Pathway: L-leucine biosynthesis
Organism: Hydrogenovibrio crunogenus (strain DSM 25203 / XCL-2) (Thiomicrospira crunogena)

Class: Amino-acid biosynthesis

Sub-pathway: L-leucine from 3-methyl-2-oxobutanoate
Step 1 of 4: 2-isopropylmalate synthase, gene leuA (Tcr_1878), UniProt Q31EF5, EC 2.3.3.13
  3-methyl-2-oxobutanoate + acetyl-CoA + H2O = (2S)-2-isopropylmalate + CoA + H(+) [RHEA:21524]
  Cofactors: Mg(2+)
  Location: Cytoplasm
  Evidence for the pathway: by sequence model
Step 1 of 4: 2-isopropylmalate synthase, gene leuA (Tcr_0611), UniProt Q31I16, EC 2.3.3.13
  3-methyl-2-oxobutanoate + acetyl-CoA + H2O = (2S)-2-isopropylmalate + CoA + H(+) [RHEA:21524]
  Cofactors: Mn(2+)
  Location: Cytoplasm
  Function: Catalyzes the condensation of the acetyl group of acetyl-CoA with 3-methyl-2-oxobutanoate (2-ketoisovalerate) to form 3-carboxy-3-hydroxy-4-methylpentanoate (2-isopropylmalate).
  Evidence for the pathway: by sequence model
Step 2 of 4: 3-isopropylmalate dehydratase large subunit, gene leuC (Tcr_0795), UniProt Q31HI2, EC 4.2.1.33
  (2R,3S)-3-isopropylmalate = (2S)-2-isopropylmalate [RHEA:32287]
  Cofactors: [4Fe-4S] cluster
  Function: Catalyzes the isomerization between 2-isopropylmalate and 3-isopropylmalate, via the formation of 2-isopropylmaleate.
  Evidence for the pathway: by sequence model
Step 3 of 4: 3-isopropylmalate dehydrogenase, gene leuB (Tcr_0797), UniProt Q31HI0, EC 1.1.1.85
  (2R,3S)-3-isopropylmalate + NAD(+) = 4-methyl-2-oxopentanoate + CO2 + NADH [RHEA:32271]
  Cofactors: Mg(2+), Mn(2+)
  Location: Cytoplasm
  Evidence for the pathway: by sequence model
